Pathway figure: Anti-inflammatory signaling mechanisms of GCs
Paper: Glucocorticoid Treatment in Acute Respiratory Distress Syndrome: An Overview on Mechanistic Insights and Clinical Benefit. Jinquan Zhang, et al. Int J Mol Sci. 2023 Aug;24(15). PMC10418884, F12

Caption: Anti-inflammatory signaling mechanisms of GCs. Blue line: induction; red line: inhibition; Enzyme: cPLA2Aα, COX-2, A-LOX; Protein kinase: IκB kinase, Jun N-terminal kinase, MAPKs, MAPK-interacting kinase, Calcium kinase II; Inflammatory transcription factor: c-Jun, Fos, NF-κB; Protein phosphatase: MAPK phosphatase I; Inhibitory protein: IκB, Annexin I; GC receptors inhibit these inflammatory pathways by blocking NF-kB and inducing the expression of anti-inflammatory proteins such as Annexin I, MAPK phosphatase I, and IκB
